CTP + H2O = CDP + phosphate + H(+)
Rhea reaction RHEA:29387

Participants:
- CTP [CTP(4−)]: CHEBI:37563; formula C9H12N3O14P3, charge -4; SMILES Nc1ccn([C@@H]2O[C@H](COP(=O)([O-])OP(=O)([O-])OP(=O)([O-])[O-])[C@@H](O)[C@H]2O)c(=O)n1
- H2O [water]: CHEBI:15377; formula H2O, charge 0; SMILES O
- CDP [CDP(3−)]: CHEBI:58069; formula C9H12N3O11P2, charge -3; SMILES Nc1ccn([C@@H]2O[C@H](COP(=O)([O-])OP(=O)([O-])[O-])[C@@H](O)[C@H]2O)c(=O)n1
- phosphate [hydrogenphosphate]: CHEBI:43474; formula HO4P, charge -2; SMILES O=P([O-])([O-])O
- H(+) [hydron]: CHEBI:15378; formula H, charge 1; SMILES [H+]
Reaction SMILES (left to right): NC1=NC(=O)N([C@@H]2O[C@H](COP(=O)([O-])OP(=O)([O-])OP(=O)([O-])[O-])[C@@H](O)[C@H]2O)C=C1.[H]O[H]>>NC1=NC(=O)N([C@@H]2O[C@H](COP(=O)([O-])OP(=O)([O-])[O-])[C@@H](O)[C@H]2O)C=C1.O=P([O-])([O-])O.[H+]
Status: approved, chemically balanced.
Gene Ontology function: GO:0043273 CTPase activity
Cross-references: Reactome R-HSA-8851494.6; EcoCyc RXN-12195; MetaCyc RXN-12195; KEGG R00569
Comment: RHEA:29387 part of RHEA:64908
Specific form of: a ribonucleoside 5'-triphosphate + H2O = a ribonucleoside 5'-diphosphate + phosphate + H(+) (RHEA:23680)

Enzymes curated in Swiss-Prot (23 proteins, 10 organisms):
- Homo sapiens (Human): ENTPD3, Ectonucleoside triphosphate diphosphohydrolase 3 (O75355; physiological direction left-to-right; experimental; PMID:10231536, PMID:11300774); ENTPD1, Ectonucleoside triphosphate diphosphohydrolase 1 (P49961; physiological direction left-to-right; experimental; PMID:8529670, PMID:8626624); ABCE1, ATP-binding cassette sub-family E member 1 (P61221; experimental; PMID:20122402); NTPCR, Cancer-related nucleoside-triphosphatase (Q9BSD7; physiological direction left-to-right; experimental; PMID:17291528); ENTPD7, Ectonucleoside triphosphate diphosphohydrolase 7 (Q9NQZ7; experimental; PMID:11278936); ENTPD4, Ectonucleoside triphosphate diphosphohydrolase 4 (Q9Y227; physiological direction left-to-right; experimental; PMID:10858452, PMID:9556635); ENTPD2, Ectonucleoside triphosphate diphosphohydrolase 2 (Q9Y5L3; physiological direction left-to-right; experimental; PMID:10510450)
- Myxococcus xanthus (strain DK1622): parB, Chromosome-partitioning protein ParB (Q1CVJ4; experimental; PMID:31835030, PMID:34562373)
- Rattus norvegicus (Rat): Entpd2, Ectonucleoside triphosphate diphosphohydrolase 2 (O35795; physiological direction left-to-right; experimental; PMID:10231370, PMID:15362980); Entpd1, Ectonucleoside triphosphate diphosphohydrolase 1 (P97687; physiological direction left-to-right; by similarity)
- Bos taurus (Bovine): ENTPD1, Ectonucleoside triphosphate diphosphohydrolase 1 (O18956; physiological direction left-to-right; by similarity); NTPCR, Cancer-related nucleoside-triphosphatase homolog (Q1LZ78; physiological direction left-to-right; by similarity)
- Gallus gallus (Chicken): ENTPD2, Ectonucleoside triphosphate diphosphohydrolase 2 (P79784; physiological direction left-to-right; by similarity)
- Methanococcus maripaludis (strain DSM 14266 / JCM 13030 / NBRC 101832 / S2 / LL): hsp60, Chaperonin subunit (Q6LX38; curator inference; PMID:12860414)
- Mus musculus (Mouse): Entpd2, Ectonucleoside triphosphate diphosphohydrolase 2 (O55026; physiological direction left-to-right; by similarity); Entpd1, Ectonucleoside triphosphate diphosphohydrolase 1 (P55772; physiological direction left-to-right; by similarity); Abce1, ATP-binding cassette sub-family E member 1 (P61222; by similarity); Entpd7, Ectonucleoside triphosphate diphosphohydrolase 7 (Q3TCT4; by similarity); Ntpcr, Cancer-related nucleoside-triphosphatase homolog (Q9CQA9; physiological direction left-to-right; by similarity); Entpd4, Ectonucleoside triphosphate diphosphohydrolase 4 (Q9DBT4; physiological direction left-to-right; by similarity)
- Pongo abelii (Sumatran orangutan) (Pongo pygmaeus abelii): ENTPD7, Ectonucleoside triphosphate diphosphohydrolase 7 (Q5REF6; by similarity)
- Sus scrofa (Pig): ENTPD1, Ectonucleoside triphosphate diphosphohydrolase 1 (Q9MYU4; physiological direction left-to-right; by similarity)
- Xenopus tropicalis (Western clawed frog) (Silurana tropicalis): entpd7, Ectonucleoside triphosphate diphosphohydrolase 7 (Q28CF8; by similarity)

Literature: PMID:15576788, PMID:12220175
